Curated chemical-gene interactions, Comparative Toxicogenomics Database
Organism: Rattus norvegicus

Interactions in context:
- the compound inhibits the reaction [sephadex results in increased expression of EPX protein] (PMID 10850854)

Effects on cell and tissue processes:
- the compound results in increased glycogen catabolic process, in Hepatocytes (PMID 14577594)

Compound: CDP 840 (MeSH C102660)
